Type: protein
Organism: Homo sapiens

Curated causal relations that act on it:
FOXF1 (Forkhead box protein F1) increases the expression of [this protein] by transcriptional regulation (indirect).
  Evidence (PMID 16772323; Homo sapiens): Overexpression of FOXF1 in BeWo and HepG2 cells induced the GHV promoter, whereas overexpression of FOXF2 was without effect. These studies indicate that FOXF1 induces GHV expression by interaction with a FOXF1/FOXF2 cis-element in the proximal promoter.

Regulated entity: GH2
Identifier: P01242
Protein name: Growth hormone variant